Cisplatin (part 5 of 8)
Rattus norvegicus, Comparative Toxicogenomics Database, MeSH D002945

- saponin Rb1, Panax notoginsenoside inhibits the reaction [[Cisplatin results in increased creatine biosynthetic process] which results in increased abundance of Creatine], in Serum (PMID 25598344)
- bisphenol A diglycidyl ether inhibits the reaction [sinapinic acid inhibits the reaction [Cisplatin results in decreased creatinine catabolic process]], in Serum, Urine (PMID 32742113)
- Cisplatin results in decreased creatinine catabolic process, in Serum, Urine (PMID 32742113)
- sinapinic acid inhibits the reaction [Cisplatin results in decreased creatinine catabolic process], in Serum, Urine (PMID 32742113)
- 2-benzylidene-4-phenyl-1,3-diselenole inhibits the reaction [Cisplatin affects creatinine metabolic process], in Plasma (PMID 23229315)
- 3-methyladenine inhibits the reaction [Berberine inhibits the reaction [[Cisplatin affects creatinine metabolic process] which results in increased abundance of Creatinine]], in Serum (PMID 39645019)
- 5-aminoisoquinoline inhibits the reaction [[Cisplatin affects creatinine metabolic process] which results in increased abundance of Creatinine], in Plasma (PMID 29599129)
- 7-hydroxycoumarin inhibits the reaction [[Cisplatin affects creatinine metabolic process] which results in increased abundance of Creatinine], in Serum (PMID 33522649)
- Arsenic Trioxide inhibits the reaction [[Cisplatin affects creatinine metabolic process] which results in decreased abundance of Creatinine], in Urine (PMID 31612257)
- Arsenic Trioxide inhibits the reaction [[Cisplatin affects creatinine metabolic process] which results in increased abundance of Creatinine], in Serum (PMID 31612257)
- Arsenic Trioxide promotes the reaction [Curcumin inhibits the reaction [[Cisplatin affects creatinine metabolic process] which results in decreased abundance of Creatinine]], in Urine (PMID 31612257)
- Arsenic Trioxide promotes the reaction [Curcumin inhibits the reaction [[Cisplatin affects creatinine metabolic process] which results in increased abundance of Creatinine]], in Serum (PMID 31612257)
- Berberine inhibits the reaction [[Cisplatin affects creatinine metabolic process] which results in increased abundance of Creatinine], in Serum (PMID 39645019)
- Cisplatin affects creatinine metabolic process, in Plasma (PMID 23229315, 23649842, 29599129)
- Cisplatin affects creatinine metabolic process, in Serum (PMID 29216766, 29852128, 31103702)
- Cisplatin affects creatinine metabolic process, in Urine (PMID 31612257, 37102204)
- [Cisplatin affects creatinine metabolic process] which results in decreased abundance of Creatinine, in Urine (PMID 31612257)
- [Cisplatin affects creatinine metabolic process] which results in increased abundance of Creatinine, in Serum (PMID 29216766, 31612257, 33522649)
- [Cisplatin affects creatinine metabolic process] which results in increased abundance of Creatinine, in Plasma (PMID 29599129, 37561086)
- Cisplatin results in decreased creatinine metabolic process, in Serum (PMID 28902463, 31926187, 32777238)
- Cisplatin results in decreased creatinine metabolic process, in Plasma (PMID 28414026, 30682439)
- Cisplatin results in decreased creatinine metabolic process, in Blood (PMID 30291731)
- [Cisplatin results in decreased creatinine metabolic process] which results in increased abundance of Creatinine, in Serum (PMID 28902463, 31926187, 32777238)
- [Cisplatin results in decreased creatinine metabolic process] which results in increased abundance of Creatinine, in Plasma (PMID 28414026, 30682439)
- [Cisplatin results in decreased creatinine metabolic process] which results in increased abundance of Creatinine, in Blood (PMID 30291731)
- clemizole affects the reaction [Cisplatin affects creatinine metabolic process], in Urine (PMID 37102204)
- Curcumin inhibits the reaction [[Cisplatin affects creatinine metabolic process] which results in decreased abundance of Creatinine], in Urine (PMID 31612257)
- Curcumin inhibits the reaction [[Cisplatin affects creatinine metabolic process] which results in increased abundance of Creatinine], in Serum (PMID 31612257)
- Curcumin promotes the reaction [Arsenic Trioxide inhibits the reaction [[Cisplatin affects creatinine metabolic process] which results in decreased abundance of Creatinine]], in Urine (PMID 31612257)
- Curcumin promotes the reaction [Arsenic Trioxide inhibits the reaction [[Cisplatin affects creatinine metabolic process] which results in increased abundance of Creatinine]], in Serum (PMID 31612257)
- formononetin inhibits the reaction [Cisplatin results in decreased creatinine metabolic process], in Plasma (PMID 28414026)
- formononetin inhibits the reaction [[Cisplatin results in decreased creatinine metabolic process] which results in increased abundance of Creatinine], in Plasma (PMID 28414026)
- isoliquiritigenin inhibits the reaction [[Cisplatin affects creatinine metabolic process] which results in increased abundance of Creatinine], in Plasma (PMID 37561086)
- Linagliptin inhibits the reaction [[Cisplatin affects creatinine metabolic process] which results in increased abundance of Creatinine], in Serum (PMID 39102946)
- montelukast inhibits the reaction [Cisplatin results in decreased creatinine metabolic process], in Serum (PMID 28902463)
- montelukast inhibits the reaction [[Cisplatin results in decreased creatinine metabolic process] which results in increased abundance of Creatinine], in Serum (PMID 28902463)
- Pentoxifylline inhibits the reaction [Cisplatin results in decreased creatinine metabolic process], in Serum (PMID 32777238)
- Pentoxifylline inhibits the reaction [[Cisplatin results in decreased creatinine metabolic process] which results in increased abundance of Creatinine], in Serum (PMID 32777238)
- pifithrin inhibits the reaction [Cisplatin results in decreased creatinine metabolic process], in Plasma (PMID 28414026)
- pifithrin inhibits the reaction [[Cisplatin results in decreased creatinine metabolic process] which results in increased abundance of Creatinine], in Plasma (PMID 28414026)
- theaflavin inhibits the reaction [[Cisplatin affects creatinine metabolic process] which results in increased abundance of Creatinine], in Serum (PMID 39978533)
- vanillin inhibits the reaction [[Cisplatin affects creatinine metabolic process] which results in increased abundance of Creatinine], in Serum (PMID 29216766)
- Venlafaxine Hydrochloride inhibits the reaction [Cisplatin affects creatinine metabolic process], in Serum (PMID 29852128)
- wogonin inhibits the reaction [Cisplatin affects creatinine metabolic process], in Serum (PMID 31103702)
- Cisplatin results in decreased cytochrome-c oxidase activity, in Liver, Mitochondria (PMID 33393703)
- [epigallocatechin gallate co-treated with coenzyme Q10] inhibits the reaction [Cisplatin results in decreased cytochrome-c oxidase activity], in Liver, Mitochondria (PMID 33393703)
- 3-methyladenine inhibits the reaction [Berberine inhibits the reaction [[Cisplatin results in increased detection of oxidative stress] which results in decreased superoxide dismutase activity]], in Kidney (PMID 39645019)
- 3-methyladenine inhibits the reaction [Berberine inhibits the reaction [[Cisplatin results in increased detection of oxidative stress] which results in increased abundance of Malondialdehyde]], in Kidney (PMID 39645019)
- Berberine inhibits the reaction [[Cisplatin results in increased detection of oxidative stress] which results in decreased superoxide dismutase activity], in Kidney (PMID 39645019)
- Berberine inhibits the reaction [[Cisplatin results in increased detection of oxidative stress] which results in increased abundance of Malondialdehyde], in Kidney (PMID 39645019)
- Cisplatin results in increased detection of oxidative stress, in Heart, Mitochondria (PMID 24291008)
- Cisplatin results in increased detection of oxidative stress, in Kidney (PMID 34569348, 37561086, 39645019)
- Cisplatin results in increased detection of oxidative stress, in Testis (PMID 36122812)
- Cisplatin results in increased detection of oxidative stress, in Liver (PMID 34151639, 36270770)
- Cisplatin results in increased detection of oxidative stress, in Serum (PMID 39608515)
- [Cisplatin results in increased detection of oxidative stress] which results in decreased superoxide dismutase activity, in Liver (PMID 34151639)
- [Cisplatin results in increased detection of oxidative stress] which results in decreased superoxide dismutase activity, in Kidney (PMID 39645019)
- [Cisplatin results in increased detection of oxidative stress] which results in increased abundance of Malondialdehyde, in Kidney (PMID 37561086, 39645019)
- [Cisplatin results in increased detection of oxidative stress] which results in increased abundance of Malondialdehyde, in Testis (PMID 36122812)
- [Cisplatin results in increased detection of oxidative stress] which results in increased abundance of Malondialdehyde, in Liver (PMID 34151639)
- [Cisplatin results in increased detection of oxidative stress] which results in increased abundance of Malondialdehyde, in Serum (PMID 39608515)
- [Cisplatin results in increased detection of oxidative stress] which results in increased abundance of Nitric Oxide, in Testis (PMID 36122812)
- [Cisplatin results in increased detection of oxidative stress] which results in increased abundance of Nitric Oxide, in Liver (PMID 36270770)
- ferulic acid inhibits the reaction [[Cisplatin results in increased detection of oxidative stress] which results in increased abundance of Malondialdehyde], in Liver (PMID 36270770)
- ferulic acid inhibits the reaction [[Cisplatin results in increased detection of oxidative stress] which results in increased abundance of Nitric Oxide], in Liver (PMID 36270770)
- GHRL protein inhibits the reaction [[Cisplatin results in increased detection of oxidative stress] which results in decreased superoxide dismutase activity], in Liver (PMID 34151639)
- GHRL protein inhibits the reaction [[Cisplatin results in increased detection of oxidative stress] which results in increased abundance of Malondialdehyde], in Liver (PMID 34151639)
- Lithium Chloride promotes the reaction [[Cisplatin results in increased detection of oxidative stress] which results in increased abundance of Malondialdehyde], in Serum (PMID 39608515)
- Rivaroxaban inhibits the reaction [[Cisplatin results in increased detection of oxidative stress] which results in increased abundance of Malondialdehyde], in Testis (PMID 36122812)
- Rivaroxaban inhibits the reaction [[Cisplatin results in increased detection of oxidative stress] which results in increased abundance of Nitric Oxide], in Testis (PMID 36122812)
- Ursolic Acid inhibits the reaction [Cisplatin results in increased detection of oxidative stress], in Kidney (PMID 34569348)
- Cisplatin results in increased DNA modification, in Kidney Tubules, Proximal, Epithelial Cells, Cell Line (PMID 26739623)
- Cisplatin results in increased DNA modification, in Kidney (PMID 39978533)
- [Cisplatin results in increased DNA modification] which results in increased abundance of 8-Hydroxy-2'-Deoxyguanosine, in Kidney (PMID 39978533)
- [Cisplatin results in increased DNA modification] which results in increased abundance of cisplatin-deoxy(guanosine monophosphate guanosine) adduct, in Kidney Tubules, Proximal, Epithelial Cells, Cell Line (PMID 26739623)
- theaflavin inhibits the reaction [[Cisplatin results in increased DNA modification] which results in increased abundance of 8-Hydroxy-2'-Deoxyguanosine], in Kidney (PMID 39978533)
- 5-aminoisoquinoline promotes the reaction [[Cisplatin results in increased drinking behavior] which results in increased uptake of Water] (PMID 29599129)
- Cisplatin results in increased drinking behavior (PMID 29599129)
- [Cisplatin results in increased drinking behavior] which results in increased uptake of Water (PMID 29599129)
- Cisplatin results in increased establishment of protein localization to chromatin, in Kidney Tubules, Proximal, Cell Line (PMID 35842499)
- [Cisplatin results in increased establishment of protein localization to chromatin] which binds to and affects the localization of NFE2L2 protein, in Kidney Tubules, Proximal, Cell Line (PMID 35842499)
- PLK2 protein affects the reaction [[Cisplatin results in increased establishment of protein localization to chromatin] which binds to and affects the localization of NFE2L2 protein], in Kidney Tubules, Proximal, Cell Line (PMID 35842499)
- Cisplatin affects estrogen metabolic process, in Serum (PMID 33587916, 36567042)
- [Cisplatin affects estrogen metabolic process] which results in decreased abundance of Estradiol, in Serum (PMID 33587916, 36567042)
- Resveratrol inhibits the reaction [[Cisplatin affects estrogen metabolic process] which results in decreased abundance of Estradiol], in Serum (PMID 33587916)
- Cisplatin affects estrous cycle, in Vagina (PMID 36567042)
- er-xian decoction inhibits the reaction [Cisplatin affects estrous cycle], in Vagina (PMID 36567042)
- Estradiol inhibits the reaction [Cisplatin affects estrous cycle], in Vagina (PMID 36567042)
- Cisplatin results in decreased exploration behavior (PMID 38437957)
- Ondansetron inhibits the reaction [Cisplatin results in decreased exploration behavior] (PMID 38437957)
- Cisplatin affects fatty acid metabolic process, in Serum (PMID 39182635)
- [Cisplatin affects fatty acid metabolic process] which results in decreased abundance of 4-methylhexanoic acid, in Serum (PMID 39182635)
- [Cisplatin affects fatty acid metabolic process] which results in decreased abundance of 9-tetradecenoic acid, in Serum (PMID 39182635)
- [Cisplatin affects fatty acid metabolic process] which results in decreased abundance of Acetic Acid, in Serum (PMID 39182635)
- [Cisplatin affects fatty acid metabolic process] which results in decreased abundance of adipic acid, in Serum (PMID 39182635)
- [Cisplatin affects fatty acid metabolic process] which results in decreased abundance of Butyric Acid, in Serum (PMID 39182635)
- [Cisplatin affects fatty acid metabolic process] which results in decreased abundance of gamma-Linolenic Acid, in Serum (PMID 39182635)
- [Cisplatin affects fatty acid metabolic process] which results in decreased abundance of hexanoic acid, in Serum (PMID 39182635)
- [Cisplatin affects fatty acid metabolic process] which results in decreased abundance of isocaproic acid, in Serum (PMID 39182635)
- [Cisplatin affects fatty acid metabolic process] which results in decreased abundance of methylsuccinic acid, in Serum (PMID 39182635)
- [Cisplatin affects fatty acid metabolic process] which results in decreased abundance of octanoic acid, in Serum (PMID 39182635)
- [Cisplatin affects fatty acid metabolic process] which results in decreased abundance of palmitoleic acid, in Serum (PMID 39182635)
- [Cisplatin affects fatty acid metabolic process] which results in increased abundance of citramalate, in Serum (PMID 39182635)
- Cisplatin results in decreased fructose 1,6-bisphosphate 1-phosphatase activity, in Liver (PMID 33832332)
- thymoquinone inhibits the reaction [Cisplatin results in decreased fructose 1,6-bisphosphate 1-phosphatase activity], in Liver (PMID 33832332)
- Cisplatin results in increased glial cell migration, in CA3 Region, Hippocampal (PMID 38437957)
- Ondansetron inhibits the reaction [Cisplatin results in increased glial cell migration], in CA3 Region, Hippocampal (PMID 38437957)
- Cisplatin results in decreased glomerular filtration, in Kidney (PMID 39978533)
- theaflavin inhibits the reaction [Cisplatin results in decreased glomerular filtration], in Kidney (PMID 39978533)
- Cisplatin results in decreased glucose-6-phosphatase activity, in Liver (PMID 33832332)
- thymoquinone inhibits the reaction [Cisplatin results in decreased glucose-6-phosphatase activity], in Liver (PMID 33832332)
- 2-benzylidene-4-phenyl-1,3-diselenole inhibits the reaction [Cisplatin results in decreased glutathione biosynthetic process], in Kidney (PMID 23229315)
- acetovanillone inhibits the reaction [Cisplatin results in decreased glutathione biosynthetic process], in Heart, Mitochondria (PMID 24291008)
- Cisplatin results in decreased glutathione biosynthetic process, in Heart, Mitochondria (PMID 24291008)
- Cisplatin results in decreased glutathione biosynthetic process, in Kidney Cortex (PMID 24239945)
- Cisplatin results in decreased glutathione biosynthetic process, in Kidney (PMID 23229315, 25737657, 26612654)
- Cisplatin results in decreased glutathione biosynthetic process, in Liver (PMID 28371137)
- Cisplatin results in decreased glutathione biosynthetic process, in Liver, Mitochondria (PMID 17604343)
- Grape Seed Proanthocyanidins inhibits the reaction [Cisplatin results in decreased glutathione biosynthetic process], in Liver (PMID 28371137)
- naringin inhibits the reaction [Cisplatin results in decreased glutathione biosynthetic process], in Kidney (PMID 26612654)
- Omeprazole inhibits the reaction [Cisplatin results in decreased glutathione biosynthetic process], in Kidney (PMID 30452898)
- Silymarin inhibits the reaction [Cisplatin results in decreased glutathione biosynthetic process], in Kidney (PMID 27616468)
- tangeretin inhibits the reaction [Cisplatin results in decreased glutathione biosynthetic process], in Kidney (PMID 27616468)
- Venlafaxine Hydrochloride inhibits the reaction [Cisplatin results in decreased glutathione biosynthetic process], in Kidney (PMID 29852128)
- wogonin inhibits the reaction [Cisplatin results in decreased glutathione biosynthetic process], in Kidney (PMID 31103702)
- Cisplatin results in decreased glutathione derivative biosynthetic process, in Kidney (PMID 25640527)
- Plant Extracts inhibits the reaction [Cisplatin results in decreased glutathione derivative biosynthetic process], in Kidney (PMID 25640527)
- 2-tert-butylhydroquinone inhibits the reaction [[Cisplatin affects glutathione metabolic process] which results in decreased abundance of Glutathione], in Testis (PMID 32565124)
- 2-tert-butylhydroquinone inhibits the reaction [[Cisplatin affects glutathione metabolic process] which results in decreased abundance of Glutathione], in Epididymis (PMID 32565124)
- 7-hydroxycoumarin inhibits the reaction [[Cisplatin affects glutathione metabolic process] which results in decreased abundance of Glutathione], in Kidney (PMID 33522649)
- Cisplatin affects glutathione metabolic process, in Kidney (PMID 25640527, 33522649, 34569348)
- Cisplatin affects glutathione metabolic process, in Corpus Striatum (PMID 26120027)
- Cisplatin affects glutathione metabolic process, in Testis (PMID 32565124, 33757793, 34047436)
- Cisplatin affects glutathione metabolic process, in Epididymis (PMID 32565124)
- Cisplatin affects glutathione metabolic process, in Ovary (PMID 33587916)
- Cisplatin affects glutathione metabolic process, in Uterus (PMID 33587916)
- Cisplatin affects glutathione metabolic process, in Liver, Mitochondria (PMID 33393703)
- Cisplatin affects glutathione metabolic process, in Liver (PMID 34151639)
- [Cisplatin affects glutathione metabolic process] which results in decreased abundance of Glutathione, in Corpus Striatum (PMID 26120027)
- [Cisplatin affects glutathione metabolic process] which results in decreased abundance of Glutathione, in Testis (PMID 32565124, 33757793, 34047436)
- [Cisplatin affects glutathione metabolic process] which results in decreased abundance of Glutathione, in Epididymis (PMID 32565124)
- [Cisplatin affects glutathione metabolic process] which results in decreased abundance of Glutathione, in Ovary (PMID 33587916)
- [Cisplatin affects glutathione metabolic process] which results in decreased abundance of Glutathione, in Uterus (PMID 33587916)
- [Cisplatin affects glutathione metabolic process] which results in decreased abundance of Glutathione, in Kidney (PMID 33522649, 34569348, 39102946)
- [Cisplatin affects glutathione metabolic process] which results in decreased abundance of Glutathione, in Liver, Mitochondria (PMID 33393703)
- [Cisplatin affects glutathione metabolic process] which results in decreased abundance of Glutathione, in Liver (PMID 34151639)
- Cisplatin results in increased glutathione metabolic process, in Kidney (PMID 25382014)
- Cisplatin results in increased glutathione metabolic process, in Testis (PMID 32621855)
- Cisplatin results in increased glutathione metabolic process, in Liver (PMID 33832332)
- [Cisplatin results in increased glutathione metabolic process] which results in decreased abundance of Glutathione, in Kidney (PMID 25382014)
- [Cisplatin results in increased glutathione metabolic process] which results in decreased abundance of Glutathione, in Testis (PMID 32621855)
- [Cisplatin results in increased glutathione metabolic process] which results in decreased abundance of Glutathione, in Liver (PMID 33832332)
- coenzyme Q10 inhibits the reaction [Cisplatin results in increased glutathione metabolic process], in Kidney (PMID 25382014)
- coenzyme Q10 inhibits the reaction [[Cisplatin results in increased glutathione metabolic process] which results in decreased abundance of Glutathione], in Kidney (PMID 25382014)
- [epigallocatechin gallate co-treated with coenzyme Q10] inhibits the reaction [[Cisplatin affects glutathione metabolic process] which results in decreased abundance of Glutathione], in Liver, Mitochondria (PMID 33393703)
- [epigallocatechin gallate co-treated with coenzyme Q10] inhibits the reaction [Cisplatin results in increased glutathione metabolic process], in Kidney (PMID 25382014)
- [epigallocatechin gallate co-treated with coenzyme Q10] inhibits the reaction [[Cisplatin results in increased glutathione metabolic process] which results in decreased abundance of Glutathione], in Kidney (PMID 25382014)
- epigallocatechin gallate inhibits the reaction [Cisplatin results in increased glutathione metabolic process], in Kidney (PMID 25382014)
- epigallocatechin gallate inhibits the reaction [[Cisplatin results in increased glutathione metabolic process] which results in decreased abundance of Glutathione], in Kidney (PMID 25382014)
- GHRL protein inhibits the reaction [[Cisplatin affects glutathione metabolic process] which results in decreased abundance of Glutathione], in Liver (PMID 34151639)
- Linagliptin inhibits the reaction [[Cisplatin affects glutathione metabolic process] which results in decreased abundance of Glutathione], in Kidney (PMID 39102946)
- naringin inhibits the reaction [Cisplatin affects glutathione metabolic process], in Corpus Striatum (PMID 26120027)
- naringin inhibits the reaction [[Cisplatin affects glutathione metabolic process] which results in decreased abundance of Glutathione], in Corpus Striatum (PMID 26120027)
- Plant Extracts inhibits the reaction [Cisplatin affects glutathione metabolic process], in Kidney (PMID 25640527)
- Resveratrol inhibits the reaction [[Cisplatin affects glutathione metabolic process] which results in decreased abundance of Glutathione], in Ovary (PMID 33587916)
- Resveratrol inhibits the reaction [[Cisplatin affects glutathione metabolic process] which results in decreased abundance of Glutathione], in Uterus (PMID 33587916)
- Roflumilast inhibits the reaction [[Cisplatin affects glutathione metabolic process] which results in decreased abundance of Glutathione], in Testis (PMID 33757793)
- Tadalafil inhibits the reaction [Cisplatin results in increased glutathione metabolic process], in Testis (PMID 32621855)
- Tadalafil inhibits the reaction [[Cisplatin results in increased glutathione metabolic process] which results in decreased abundance of Glutathione], in Testis (PMID 32621855)
- thymoquinone inhibits the reaction [[Cisplatin results in increased glutathione metabolic process] which results in decreased abundance of Glutathione], in Liver (PMID 33832332)
- tranilast inhibits the reaction [[Cisplatin affects glutathione metabolic process] which results in decreased abundance of Glutathione], in Testis (PMID 34047436)
- zinc protoporphyrin inhibits the reaction [Tadalafil inhibits the reaction [Cisplatin results in increased glutathione metabolic process]], in Testis (PMID 32621855)
- zinc protoporphyrin inhibits the reaction [Tadalafil inhibits the reaction [[Cisplatin results in increased glutathione metabolic process] which results in decreased abundance of Glutathione]], in Testis (PMID 32621855)
- 2-benzylidene-4-phenyl-1,3-diselenole inhibits the reaction [Cisplatin results in decreased glutathione peroxidase activity], in Kidney (PMID 23229315)
- 2-tert-butylhydroquinone inhibits the reaction [Cisplatin results in decreased glutathione peroxidase activity], in Testis (PMID 32565124)
- 2-tert-butylhydroquinone inhibits the reaction [Cisplatin results in decreased glutathione peroxidase activity], in Epididymis (PMID 32565124)
- acetovanillone inhibits the reaction [Cisplatin results in decreased glutathione peroxidase activity], in Heart, Mitochondria (PMID 24291008)
- Cisplatin results in decreased glutathione peroxidase activity, in Heart, Mitochondria (PMID 24291008)
- Cisplatin results in decreased glutathione peroxidase activity, in Kidney Cortex (PMID 24239945)
- Cisplatin results in decreased glutathione peroxidase activity, in Kidney (PMID 23229315, 25737657, 26612654)
- Cisplatin results in decreased glutathione peroxidase activity, in Liver (PMID 28371137, 33832332)
- Cisplatin results in decreased glutathione peroxidase activity, in Testis (PMID 32565124, 36122812)
- Cisplatin results in decreased glutathione peroxidase activity, in Epididymis (PMID 32565124)
- Cisplatin results in decreased glutathione peroxidase activity, in Ovary (PMID 33587916)
- Cisplatin results in decreased glutathione peroxidase activity, in Uterus (PMID 33587916)
- Cisplatin results in decreased glutathione peroxidase activity, in Liver, Mitochondria (PMID 33393703)
- Cisplatin results in increased glutathione peroxidase activity, in Liver (PMID 30125553)
- Cisplatin results in increased glutathione peroxidase activity, in Kidney (PMID 30125553)
- [epigallocatechin gallate co-treated with coenzyme Q10] inhibits the reaction [Cisplatin results in decreased glutathione peroxidase activity], in Liver, Mitochondria (PMID 33393703)
- Grape Seed Proanthocyanidins inhibits the reaction [Cisplatin results in decreased glutathione peroxidase activity], in Liver (PMID 28371137)
- isoliquiritigenin inhibits the reaction [Cisplatin results in decreased glutathione peroxidase activity], in Kidney (PMID 37561086)
- naringin inhibits the reaction [Cisplatin results in decreased glutathione peroxidase activity], in Kidney (PMID 26612654)
- Quercetin inhibits the reaction [Cisplatin results in decreased glutathione peroxidase activity], in Kidney (PMID 25737657)
- Resveratrol inhibits the reaction [Cisplatin results in decreased glutathione peroxidase activity], in Ovary (PMID 33587916)
- Resveratrol inhibits the reaction [Cisplatin results in decreased glutathione peroxidase activity], in Uterus (PMID 33587916)
- Rivaroxaban inhibits the reaction [Cisplatin results in decreased glutathione peroxidase activity], in Testis (PMID 36122812)
- Silymarin inhibits the reaction [Cisplatin results in decreased glutathione peroxidase activity], in Kidney (PMID 27616468)
- tangeretin inhibits the reaction [Cisplatin results in decreased glutathione peroxidase activity], in Kidney (PMID 27616468)
- theaflavin inhibits the reaction [Cisplatin results in decreased glutathione peroxidase activity], in Kidney (PMID 39978533)
- thymoquinone inhibits the reaction [Cisplatin results in decreased glutathione peroxidase activity], in Liver (PMID 33832332)
- 2-benzylidene-4-phenyl-1,3-diselenole inhibits the reaction [Cisplatin results in decreased glutathione transferase activity], in Kidney (PMID 23229315)
- 7-hydroxycoumarin inhibits the reaction [Cisplatin results in decreased glutathione transferase activity], in Kidney (PMID 33522649)
- Cisplatin results in decreased glutathione transferase activity, in Kidney (PMID 23229315, 26612654, 33522649)
- Cisplatin results in decreased glutathione transferase activity, in Liver (PMID 30125553, 33832332)
- naringin inhibits the reaction [Cisplatin results in decreased glutathione transferase activity], in Kidney (PMID 26612654)
- thymoquinone inhibits the reaction [Cisplatin results in decreased glutathione transferase activity], in Liver (PMID 33832332)
- Cisplatin affects glycogen metabolic process, in Liver (PMID 32860823)
- [Cisplatin affects glycogen metabolic process] which results in increased abundance of Glycogen, in Liver (PMID 32860823)
- diphenyldiselenide inhibits the reaction [[Cisplatin affects glycogen metabolic process] which results in increased abundance of Glycogen], in Liver (PMID 32860823)
- ebselen inhibits the reaction [[Cisplatin affects glycogen metabolic process] which results in increased abundance of Glycogen], in Liver (PMID 32860823)
- Cisplatin results in decreased GPI anchor biosynthetic process, in Reticulocytes (PMID 27931811)
- Cisplatin results in decreased grooming behavior (PMID 38437957)
- Ondansetron inhibits the reaction [Cisplatin results in decreased grooming behavior] (PMID 38437957)
- Cisplatin results in increased hexokinase activity, in Liver (PMID 32860823)
- diphenyldiselenide inhibits the reaction [Cisplatin results in increased hexokinase activity], in Liver (PMID 32860823)
- ebselen inhibits the reaction [Cisplatin results in increased hexokinase activity], in Liver (PMID 32860823)
- Cisplatin results in increased hydrogen peroxide biosynthetic process, in Kidney (PMID 26612654)
- Cisplatin results in increased hydrogen peroxide biosynthetic process, in Mitochondria (PMID 28698153)
- Curcumin inhibits the reaction [Cisplatin results in increased hydrogen peroxide biosynthetic process], in Mitochondria (PMID 28698153)
